Organism: Schizosaccharomyces pombe
Source: Gene Ontology annotations (PomBase)

Repressed targets (2):
- tna1 (SPAC1002.16c), nicotinic acid plasma membrane transporter: target of RNA polymerase II cis-regulatory region sequence-specific DNA binding, high-throughput direct assay, PMID 40015273; target of DNA-binding transcription repressor activity, RNA polymerase II-specific, direct assay, PMID 40015273
- SPOM_SPCC576.17C (SPCC576.17c), pyridoxamine/pyridoxine/pyridoxal transmembrane transporter: target of RNA polymerase II cis-regulatory region sequence-specific DNA binding, high-throughput direct assay, PMID 40015273; target of DNA-binding transcription repressor activity, RNA polymerase II-specific, direct assay, PMID 40015273

Targets with no stated sign (6):
- SPOM_SPAC56F8.15 (SPAC56F8.15), uncharacterized protein: target of RNA polymerase II cis-regulatory region sequence-specific DNA binding, high-throughput direct assay, PMID 40015273
- pfl2 (SPAPB15E9.01c), protein Pfl2: target of RNA polymerase II cis-regulatory region sequence-specific DNA binding, high-throughput direct assay, PMID 40015273
- SPOM_SPAPB15E9.02C (SPAPB15E9.02c), uncharacterized protein: target of RNA polymerase II cis-regulatory region sequence-specific DNA binding, high-throughput direct assay, PMID 40015273
- fhn1 (SPBC1685.13), eisosome assembly protein Fhn1: target of RNA polymerase II cis-regulatory region sequence-specific DNA binding, high-throughput direct assay, PMID 40015273
- SPOM_SPNCRNA.1263 (SPNCRNA.1263), ncRNA: target of RNA polymerase II cis-regulatory region sequence-specific DNA binding, high-throughput direct assay, PMID 40015273
- SPOM_SPNCRNA.954 (SPNCRNA.954), ncRNA: target of RNA polymerase II cis-regulatory region sequence-specific DNA binding, high-throughput direct assay, PMID 40015273

Regulon: ntu2 regulon
Regulator gene: SPBC530.08, membrane-tethered transcription factor
